A KEGG ortholog group

[Reactions catalysed]
  Peptide + H2O <=> L-Proline + Peptide (R00135)
  Cys-Gly + H2O <=> L-Cysteine + Glycine (R00899)
  R-S-Cysteinylglycine + H2O <=> S-Substituted L-cysteine + Glycine (R04951)

[Pathways]
  Arginine and proline metabolism (map00330)
  Glutathione metabolism (map00480)
  Metabolic pathways (map01100)

[Functional classification]
  KEGG Orthology (KO) > Brite Hierarchies > Protein families: metabolism > Peptidases and inhibitors
  Enzymes > 3. Hydrolases > 3.4  Acting on peptide bonds (peptidases) > 3.4.11  Aminopeptidases > 3.4.11.1  leucyl aminopeptidase
  Enzymes > 3. Hydrolases > 3.4  Acting on peptide bonds (peptidases) > 3.4.11  Aminopeptidases > 3.4.11.5  prolyl aminopeptidase
  Peptidases and inhibitors > Metallo peptidases > Family M17: leucyl aminopeptidase family

Name of this ortholog: cytosol aminopeptidase
KEGG ortholog K11142
Symbol: LAP3
EC: 3.4.11.1, 3.4.11.5

[Genes in model organisms]
  Homo sapiens (human): LAP3
  Mus musculus (house mouse): Lap3
  Drosophila melanogaster (fruit fly): S-Lap5, S-Lap4, S-Lap2, S-Lap8, loopin-1, S-Lap1
  Rattus norvegicus (rat): Lap3
  Danio rerio (zebrafish): lap3
  Schizosaccharomyces pombe (fission yeast): ysp2

[References]
  Kohno H et al. Immunoaffinity purification and characterization of leucine aminopeptidase from human liver. J Biol Chem 261:10744-8 (1986) PMID:3733731
